Cdc7: innate immunity interactions
Curated in InnateDB. Organism: Mus musculus.

- Stat4 interacts with Cdc7 (transcriptional regulation; Cdc7 dna). chromatin immunoprecipitation array, CD4-positive helper T cell, PMID 19710469